Pathway figure: Macrophage Reprogramming and Cancer Therapeutics: Role of iNOS-Derived NO
Paper: Macrophage Reprogramming and Cancer Therapeutics: Role of iNOS-Derived NO. Khosrow Kashfi, et al. Cells. 2021 Nov;10(11):3194. PMC8624911, F1
Text mining of the figure suggests these Homo sapiens genes: TLR4, MYD88, IRF3, IRF5, STAT1, STAT6, STAT3, IRF4, CXCL10, MRC1

Caption: Major M1 and M2 differentiation pathways. Briefly, M1-like macrophages (upper panel) can be induced by IFN-γ and LPS-mediated activation of TLR-4 signaling pathway, promoting inflammatory responses by secreting cytokines such as TNF-α, IL-1α, IL-1β, IL-6, IL-12, IL-18, and IL-23. Alternatively, IL-4 and IL-13 induce macrophages to M2-like (lower panel) by activating STAT6 via the IL-4 receptor alpha (IL-4Rα), whereas IL-10 promotes M2 phenotype by activating STAT3 through IL-10R. In the IL-4 and IL-13 pathway, receptor binding of IL-4 activates JAK1 and JAK3 leading to STAT6 activation and translocation.
